Class: enzyme

Ligands:
1. RIPK1 inhibitor 22b (inhibitor, inhibition; pIC50 7.6; human; PMID 30480444)
2. compound 27 [PMID: 19854648] (inhibitor, inhibition; pIC50 8.2; human; PMID 19854648)

Target: eukaryotic translation initiation factor 2 alpha kinase 1
Family: Other PEK family kinases
Genes: human EIF2AK1; mouse Eif2ak1; rat Eif2ak1